Comparative transcriptomic analysis of mice liver treated with different AMPK activators in a mice model of atherosclerosis
Comparative transcriptomic analysis of mice liver treated with different AMPK activators in a mice model of atherosclerosis. Ang Ma, et al. Oncotarget. 2017 Mar 7;8(10):16594-16604. PMC5369987, F5

(A) Calcium signalling pathway. (B) Regulation of lipolysis in adipocytes. Genes with red border are up-regulated, while genes with blue border are down-regulated.

Possible Homo sapiens genes, matched automatically to the figure's text: MCU, PLN, CAV1, CAV2, CAV3, BCR, CD38, INS, INSR, PDE3B, NPY
